Pathway figure: Regulation of the TGFB signaling pathway by miRNAs
Paper: Role of MicroRNAs in TGF-β Signaling Pathway-Mediated Pulmonary Fibrosis. Hara Kang. Int J Mol Sci. 2017 Dec;18(12):2527. PMC5751130, Figure 1
Text mining of the figure suggests these Homo sapiens genes: SMAD7, SMURF2, SMAD2, SMAD3, SMAD4

Caption: Regulation of the TGF-β signaling pathway by miRNAs. In response to TGF-β signal, the expression of a cohort of miRNAs is modulated. Each miRNA is implicated in the process of pulmonary fibrosis by targeting components of the TGF-β signaling pathway. Normal arrows represent activation and nuclear translocation of Smads. T-bar arrows represent inhibition of indicated proteins.
